Methane metabolism in Chlamydomonas reinhardtii
Subsystem of iRC1080, a genome-scale metabolic model of Chlamydomonas reinhardtii. It holds 2 reactions and 3 genes.

1. Carbon-monoxide:acceptor oxidoreductase
   Carbon monoxide + FAD + H2O <-> CO2 + FADH2  (cytosol)
   Genes: CRv4_Au5_s9_g15305_t1 and CRv4_Au5_s9_g15308_t1
   MetaNetX MNXR96849

2. Methylamine:oxygen oxidoreductase (deaminating) (copper-containing), EC 1.4.3.21, 1.4.3.6
   H2O + Methylamine + O2 <-> Formaldehyde + Hydrogen peroxide + Ammonium  (cytosol)
   Genes: CRv4_Au5_s1_g987_t1
   KEGG R06154; MetaNetX MNXR110040